Automatic matches of the figure's words to Homo sapiens gene names (unchecked): LPA, CD36, CD47, FGF2, FYN, SRC

Caption: The current US Food and Drug Administration (FDA)-approved angiogenesis inhibitors for cancer therapy block vascular endothelial growth factor (VEGF) binding to the VEGF receptor (VEGFR2) (the inhibitor bevacizumab) or inhibit the tyrosine kinase activity of VEGFR2 (the inhibitors sorafenib and sunitinib). VEGFR2 activates several parallel signaling pathways that control angiogenesis, but inhibiting NO/cGMP signaling blocks most of these responses. Therapeutic responses to VEGF inhibitors may be limited by parallel activation of the downstream pathways by additional angiogenic factors produced by tumors that can activate NO/cGMP signaling independent of the VEGF receptor such as adrenomedullin, angiopoietin-1, sphingosine 1-phosphate (S1P), lysophosphatidic acid (LPA), angiopoietin-related growth factor (AGF), estrogens, insulin, and fibroblast growth factor-2 (FGF2), –. Therefore, inhibitors that act on essential downstream pathways may be more effective than the existing VEGF/VEGFR antagonists for controlling tumor angiogenesis. Endostatin is one such agent that acts via the phosphatase PP2A to inhibit nitric oxide synthase (eNOS) activation and downstream to inhibit soluble guanylate cyclase (sGC) expression. Thrombospondin 1 (TSP1) is a redundant inhibitor of the NO/cGMP cascade, and the experimental drug ABT-510, a TSP1 mimetic, inhibits angiogenesis via the TSP1 receptor CD36. However, native TSP1 also acts through the more potent inhibitory pathway mediated by CD47. Proangiogenic factors and signaling pathways are shown in green, and anti-angiogenic factors and pathways are in red.
Paper: Regulation of nitric oxide signaling by thrombospondin-1: implications for anti-angiogenic therapies. Jeff S. Isenberg, et al. Nat Rev Cancer. ;9(3):182-194. PMC2796182, Figure 4
Pathway figure: Regulation of nitric oxide signaling by thrombospondin-1: implications for anti-angiogenic therapies
